WASF2 (Homo sapiens): relations recorded in Comparative Toxicogenomics Database
This database curates links between chemicals and genes. Its gene-to-gene pairs are inferred by rule, often only because both genes are linked to the same chemical, so the cited papers may not show a direct effect.

WASF2 has its expression controlled by NOG [PMID 27188386].
WASF2 is affected by (-)-epigallocatechin 3-gallate [PMID 22079256]; 2,4-dibromophenyl 2,4,6-tribromophenyl ether [PMID 31675489]; Aflatoxin B2 alpha [PMID 30157460]; CGP 52608 [PMID 28238834]; Delta(9)-tetrahydrocannabinol [PMID 29691375, 30283037]; FR900359 [PMID 37730182]; N(alpha)-methyl-L-tryptophan [PMID 31054353]; Resveratrol [PMID 25667456]; Selenium [PMID 19244175]; Vitamin E [PMID 19244175]; aflatoxin B1 [PMID 30157460]; all-trans-retinoic acid [PMID 16788091, 20530235, 23724009]; arsenite(3-) [PMID 23974009]; atrazine [PMID 22378314]; benzo[a]pyrene [PMID 27901495]; bisphenol A [PMID 31675489]; butan-1-ol [PMID 29432896]; cadmium atom [PMID 35301059]; caffeine [PMID 35688186]; cobalt dichloride [PMID 19376846]; cyclosporin A [PMID 20106945, 25562108]; dicrotophos [PMID 28302478]; dorsomorphin [PMID 27188386]; ethanol [PMID 29432896]; ethyl methanesulfonate [PMID 23649840].
WASF2 is affected by formaldehyde [PMID 23649840]; isobutanol [PMID 29432896]; ivermectin [PMID 32959892]; methyl methanesulfonate [PMID 23649840]; methylmercury chloride [PMID 23179753, 26272509, 27188386]; polychlorobiphenyl [PMID 21334430]; potassium chromate [PMID 22079256]; sodium arsenite [PMID 33939924]; thimerosal [PMID 27188386]; valproic acid [PMID 25979313, 29154799]; vorinostat [PMID 27188386].
WASF2 is in a complex with CAPRIN1; RORA.